Pathway: L-valine biosynthesis
Organism: Caulobacter vibrioides (strain NA1000 / CB15N) (Caulobacter crescentus)

Class: Amino-acid biosynthesis

Sub-pathway: L-valine from pyruvate
Step 2 of 4: Ketol-acid reductoisomerase (NADP(+)), gene ilvC (CCNA_02204), UniProt B8GXW2, EC 1.1.1.86
  (2R)-2,3-dihydroxy-3-methylbutanoate + NADP(+) = (2S)-2-acetolactate + NADPH + H(+) [RHEA:22068]
  (2R,3R)-2,3-dihydroxy-3-methylpentanoate + NADP(+) = (S)-2-ethyl-2-hydroxy-3-oxobutanoate + NADPH + H(+) [RHEA:13493]
  Cofactors: Mg(2+)
  Function: Involved in the biosynthesis of branched-chain amino acids (BCAA). Catalyzes an alkyl-migration followed by a ketol-acid reduction of (S)-2-acetolactate (S2AL) to yield (R)-2,3-dihydroxy-isovalerate. In the isomerase reaction, S2AL is rearranged via a Mg-dependent methyl migration to produce 3-hydroxy-3-methyl-2-ketobutyrate (HMKB). In the reductase reaction, this 2-ketoacid undergoes a metal-dependent reduction by NADPH to yield (R)-2,3-dihydroxy-isovalerate.
  Evidence for the pathway: by sequence model
Step 3 of 4: Dihydroxy-acid dehydratase, gene ilvD (CCNA_03139), UniProt B8H367, EC 4.2.1.9
  (2R)-2,3-dihydroxy-3-methylbutanoate => 3-methyl-2-oxobutanoate + H2O [RHEA:24809]
  (2R,3R)-2,3-dihydroxy-3-methylpentanoate => (S)-3-methyl-2-oxopentanoate + H2O [RHEA:27694]
  Cofactors: [2Fe-2S] cluster, Mg(2+)
  Function: Functions in the biosynthesis of branched-chain amino acids. Catalyzes the dehydration of (2R,3R)-2,3-dihydroxy-3-methylpentanoate (2,3-dihydroxy-3-methylvalerate) into 2-oxo-3-methylpentanoate (2-oxo-3-methylvalerate) and of (2R)-2,3-dihydroxy-3-methylbutanoate (2,3-dihydroxyisovalerate) into 2-oxo-3-methylbutanoate (2-oxoisovalerate), the penultimate precursor to L-isoleucine and L-valine, respectively.
  Evidence for the pathway: by sequence model
